Organism: Homo sapiens
Source: CORUM
Purification: anti bait coimmunoprecipitation
Reference: PMID 11158321

Subunits (3):
- EED (embryonic ectoderm development): Polycomb protein EED
- YY1 (YY1 transcription factor): Transcriptional repressor protein YY1
- EZH2 (enhancer of zeste 2 polycomb repressive complex 2 subunit): Histone-lysine N-methyltransferase EZH2

Complex: EED-EZH-YY1 polycomb complex
Functions: DNA binding; nucleus; RNA biosynthetic process; negative regulation of DNA-templated transcription
